# Geranylgeranyl pyrophosphate synthase (Solyc09g008920.2) (Solyc09g008920.2, UniProt K4CQS3)

Organism: not recorded

## Reactions catalysed
geranylgeranyl-chlorophyll a + NADPH + Hydrogen Ion => dihydrogeranylgeranyl-chlorophyll a + NADP
dihydrogeranylgeranyl-chlorophyll a + NADPH + Hydrogen Ion => tetrahydrogeranylgeranyl-chlorophyll a + NADP
tetrahydrogeranylgeranyl-chlorophyll a + NADPH + Hydrogen Ion => Chlorophyll a + NADP